MNXR205503: reaction in the MetaNetX namespace

Reaction: (2-trans,6-cis)-dodeca-2,6-dienoyl-CoA (MNXM1104257) + H2O2 (MNXM732620) = (3Z,6Z)-dodecadienoyl-CoA (MNXM1106027) + O2 (MNXM735438)
Not balanced or not checked.

The same reaction in each source database:
- VMH HMR_3316: 2 h + O2 + cis,cis-3,6-Dodecadienoyl-CoA => Hydrogen peroxide + trans,cis-Lauro-2,6-dienoyl-CoA
